MNXR184248: formate dehydrogenase (NAD(+), ferredoxin)

Reaction: NADH + 2 CO2 + H(+) + 2 Reduced-ferredoxins = 2 formate + 2 Oxidized-ferredoxins + NAD(+)
Mass and charge balanced.
EC numbers: 1.17.1.11 (formate dehydrogenase (NAD(+), ferredoxin))

The same reaction in each source database:
- ModelSEED rxn41785: NAD + 2 Formate + 2 Oxidized-ferredoxins = NADH + 2 CO2 + H+ + 2 Reduced-ferredoxins
